Category: CAMP-dependent kinase regulatory chain
Organism: Homo sapiens
Source: UniProt family, family

Members (4):
- PRKAR1A, PRKAR1B, PRKAR2A, PRKAR2B